MNXR117713: androst-4-en-3,17-dione 1-dehydrogenase

Reaction: androsta-1,4-diene-3,17-dione + a reduced two electron carrier = androst-4-ene-3,17-dione + Acceptor
Not balanced or not checked.
Compounds:
- androsta-1,4-diene-3,17-dione (MNXM3538; chebi:40799), C19H24O2, charge 0, SMILES C[C@]12C=CC(=O)C=C1CC[C@@H]1[C@@H]2CC[C@]2(C)C(=O)CC[C@@H]12
- a reduced two electron carrier (MNXM36; metacycM:Donor-H2), H4*, charge 0, SMILES [H][*]([H])([H])[H]
- androst-4-ene-3,17-dione (MNXM730402; chebi:16422), C19H26O2, charge 0, SMILES C[C@]12CCC(=O)C=C1CC[C@@H]1[C@@H]2CC[C@]2(C)C(=O)CC[C@@H]12
- Acceptor (MNXM8975; keggC:C00028)
EC numbers: 1.3.99.4 (3-oxosteroid 1-dehydrogenase)

The same reaction in each source database:
- MetaCyc RXN-12714: androstenedione + an oxidized electron carrier => androsta-1,4-diene-3,17-dione + a reduced two electron carrier
- ModelSEED rxn23127 (androst-4-en-3,17-dione 1-dehydrogenase; RXN-12714.c): Androstenedione + Acceptor = Androsta-1,4-diene-3,17-dione + Donor-H2
